Data on one enzyme class from the literature (BRENDA) (part 5 of 6)
Reaction: a C21-steroid + [reduced NADPH-hemoprotein reductase] + O2 = a 17alpha-hydroxy-C21-steroid + [oxidized NADPH-hemoprotein reductase] + H2O

Chen, Y.; Saini, S.; Zaman, M.S.; Hirata, H.; Shahryari, V.; Deng, G.; Dahiya, R. Cytochrome P450 17 (CYP17) is involved in endometrial cancinogenesis through apoptosis and invasion pathways (2011), Mol. Carcinog., 50, 16-23.
Organisms: Homo sapiens
Function: knockdown of CYP17 by siRNA affects cellular proliferation; physiological function (CYP17 is involved in endometrial cancinogenesis through apoptosis and invasion pathways. CYP17 affects endometrial carcinoma KLE cell apoptosis by regulating expression of several apoptosis related genes, overview)
Source tissue: endometrial cancer cell; HEC-1-B cell; Ishikawa cell; KLE cell
Variants: knockdown of CYP17 by siRNA

Khatri, Y.; Gregory, M.C.; Grinkova, Y.V.; Denisov, I.G.; Sligar, S.G. Active site proton delivery and the lyase activity of human CYP17A1 (2014), Biochem. Biophys. Res. Commun., 443, 179-184.
Organisms: Homo sapiens
Reaction and mechanism: a C21-steroid + [reduced NADPH-hemoprotein reductase] + O2 = a 17alpha-hydroxy-C21-steroid + [oxidized NADPH-hemoprotein reductase] + H2O (the hydroxylation reaction is believed to proceed through a conventional Compound I rebound mechanism. Thr306 is a member of the conserved acid/alcohol pair essential for the efficient delivery of protons required for hydroperoxoanion heterolysis and formation of Compound I in the cytochromes P450. Involvement of a nucleophilic peroxo-anion rather than the traditional Compound I in catalysis. The peroxoanion is required to initiate O-O bond scission and formation of the Cpd I reactive intermediate)
Natural substrates and products: the multifunctional enzyme catalyzes the 17alpha-hydroxylation of DELTA4- and DELTA5-steroids progesterone and pregnenolone to form the corresponding 17alpha-hydroxy products through its hydroxylase activity, and a subsequent 17,20-carbon-carbon scission of pregnene-side chain produce the androgens androstenedione and dehydroepiandrosterone; pregnenolone + [reduced NADPH-hemoprotein reductase] + O2 -> 17alpha-hydroxypregnenolone + [oxidized NADPH-hemoprotein reductase] + H2O; progesterone + [reduced NADPH-hemoprotein reductase] + O2 -> 17alpha-hydroxyprogesterone + [oxidized NADPH-hemoprotein reductase] + H2O
Substrates and products: pregnenolone + [reduced NADPH-hemoprotein reductase] + O2 -> 17alpha-hydroxypregnenolone + [oxidized NADPH-hemoprotein reductase] + H2O (via Compound I intermediate); progesterone + [reduced NADPH-hemoprotein reductase] + O2 -> 17alpha-hydroxyprogesterone + [oxidized NADPH-hemoprotein reductase] + H2O (via Compound I intermediate)
Function: metabolism (cytochrome P450 CYP17A1 catalyzes a series of reactions that lie at the intersection of corticoid and androgen biosynthesis and thus occupies an essential role in steroid hormone metabolism)
Variants: T306A (site-directed mutagenesis, the mutant shows highly reduced hydroxylation activity compared to the wild-type enzyme. due to a high degree of uncoupling in which reducing equivalents and protons are funneled into non-productive pathways. The catalysis of carbon-carbon bond scission by the T306A mutant is largely unimpeded by disruption of the CYP17A1 acid-alcohol pair)
pH optimum: 7.4 (assay at)
Temperature optimum: 37 °C (assay at)

Sushko, T.A.; Gilep, A.A.; Usanov, S.A. Mechanism of intermolecular interactions of microsomal cytochrome P450s CYP17 and CYP21 involved in steroid hormone biosynthesis (2012), Biochemistry (Moscow), 77, 585-592.
Organisms: Homo sapiens
Natural substrates and products: 7-dehydropregnenolone + [reduced NADPH-hemoprotein reductase] + O2 -> 7-dehydro-17alpha-hydroxypregnenolone + [oxidized NADPH-hemoprotein reductase] + H2O; CYP17 is unique due to its ability to catalyze two independent reactions in the same active center, the 17alpha-hydroxylase and 17,20-lyase reactions; pregnenolone + [reduced NADPH-hemoprotein reductase] + O2 -> 17alpha-hydroxypregnenolone + [oxidized NADPH-hemoprotein reductase] + H2O; progesterone + [reduced NADPH-hemoprotein reductase] + O2 -> 17alpha-hydroxyprogesterone + [oxidized NADPH-hemoprotein reductase] + H2O
Activators (+): CYP21 (direct molecular interactions, with electrostatic interactions playing a crucial role, between steroidogenic enzymes CYP17 and CYP21, EC 1.14.99.10, that are localized in endoplasmic reticulum membranes of adrenal cortex and involved in biosynthesis of corticosteroid hormones. The interaction in vitro reduces the catalytic activities of both enzymes at high ionic strength, i.e. 300 mM NaCl, while it increases activity at low ionic strength, i.e. 100 mM NaCl, overview)
Inhibitors (-): CYP21 (direct molecular interactions, with electrostatic interactions playing a crucial role, between steroidogenic enzymes CYP17 and CYP21, EC 1.14.99.10, that are localized in endoplasmic reticulum membranes of adrenal cortex and involved in biosynthesis of corticosteroid hormones. The interaction in vitro reduces the catalytic activities of both enzymes at high ionic strength, i.e. 300 mM NaCl, while it increases activity at low ionic strength, i.e. 100 mM NaCl, overview)
Function: metabolism (cytochrome b5 plays an important role in the intracellular regulation of biosynthesis of androgens at the level of CYP17. Cytochrome b5 mainly stimulates 17,20-lyase activity of CYP17, but has no effect on the 17alpha-hydroxylation reaction); modeling of tertiary structure of CYP17, overview. Direct molecular interactions, with electrostatic interactions playing a crucial role, between steroidogenic enzymes CYP17 and CYP21 that are localized in endoplasmic reticulum membranes of adrenal cortex and involved in biosynthesis of corticosteroid hormones, overview; physiological function (cytochrome CYP17 is a key enzyme of steroid hormone biosynthesis. Bifunctional CYP17 catalyzes two independent reactions in the same active center, the 17alpha-hydroxylase and 17,20-lyase reactions)
Localisation: endoplasmic reticulum membrane; microsome
Source tissue: adrenal cortex
Subunits: modeling of tertiary structure of CYP17, overview
pH optimum: 7.2 (assay at)
Temperature optimum: 37 °C (assay at)
Cloning: expression of His-tagged enzyme in Escherichia coli strain JM109, coexpression with molecular chaperones GroES and GroEL
Purification: recombinant His-tagged enzyme from Escherichia coli strain JM109 by nickel affinity chromatography

Yoshimoto, F.K.; Zhou, Y.; Peng, H.M.; Stidd, D.; Yoshimoto, J.A.; Sharma, K.K.; Matthew, S.; Auchus, R.J. Minor activities and transition state properties of the human steroid hydroxylases cytochromes P450c17 and P450c21, from reactions observed with deuterium-labeled substrates (2012), Biochemistry, 51, 7064-7077.
Organisms: Homo sapiens
Natural substrates and products: pregnenolone + [reduced NADPH-hemoprotein reductase] + O2 -> 17alpha-hydroxypregnenolone + [oxidized NADPH-hemoprotein reductase] + H2O; progesterone + [reduced NADPH-hemoprotein reductase] + O2 -> 17alpha-hydroxyprogesterone + 16alpha-hydroxyprogesterone + [oxidized NADPH-hemoprotein reductase] + H2O
Substrates and products: human CYP17A1 also has progesterone 21-hydroxylase activity, EC 1.14.99.10. Product analysis by LC-MS/MS
KM: calculation of intramolecular and intermolecular kinetic isotope effects for wild-type and mutant enzymes, overview
Localisation: microsome
Variants: A105L (site-directed mutagenesis, the mutant shows low 21-hydroxylation activity compared to the wild-type enzyme)
pH optimum: 7.4 (assay at)
Temperature optimum: 37 °C (assay at)
Cloning: expression of wild-type and mutant enzymes in yeast microsomes, expression of modified CYP17A1 in Escherichia coli strain JM109
Purification: recombinant wild-type and mutant enzymes from yeast mcirosomes, recombinant modified CYP17A1 from Escherichia coli strain JM109 to homogeneity

Schonemann, M.D.; Muench, M.O.; Tee, M.K.; Miller, W.L.; Mellon, S.H. Expression of P450c17 in the human fetal nervous system (2012), Endocrinology, 153, 2494-2505.
Organisms: Homo sapiens
Source tissue: adrenal gland (fetal and postnatal); brain; brain stem; central nervous system (fetal); dorsal root ganglion; gonad (fetal and postnatal); hypothalamus; immunohistochemic determination of the enzyme in fetal neural tissues and during development, detailed overview; spinal cord (fetal)

Jin, G.X.; Wen, H.S.; He, F.; Li, J.F.; Chen, C.F.; Zhang, J.R.; Chen, X.Y.; Shi, B.; Shi, D.; Yang, Y.P.; Qi, B.X.; Li, N. Molecular cloning, characterization expression of P450c17-I and P450c17-II and their functions analysis during the reproductive cycle in males of barfin flounder (Verasper moseri) (2012), Fish Physiol. Biochem., 38, 807-817.
Organisms: Verasper moseri
Function: physiological function (P450c17, a key steroidogenic enzyme, plays important roles in the production of sex steroid and cortisol. In teleost, there are two types of P450c17, P450c17-I possessing 17alpha-hydroxylase and 17,20-lyase activities, and P450c17-II only possessing 17alpha-hydroxylase activity. Only P450c17-II is involved in the production of cortisol in barfin flounder); physiological function (P450c17, a key steroidogenic enzyme, plays important roles in the production of sex steroid and cortisol. In teleost, there are two types of P450c17, P450c17-I possessing 17alpha-hydroxylase and 17,20-lyase activities, and P450c17-II only possessing 17alpha-hydroxylase activity. P450c17-I is not involved in the production of cortisol in barfin flounder)
Source tissue: brain; head kidney (high level of P450c17-II expression); kidney; semiquantitative RT-PCR enzyme tissue expression analysis, P450c17-I mRNA expression during the testicular cycle, overview; semiquantitative RT-PCR enzyme tissue expression analysis, P450c17-II mRNA expression during the testicular cycle, overview; ovary; testis; testis (high level of P450c17-I)
Cloning: gene P450c17-I, DNA and amino acid sequence determination and analysis, phylogenetic analysis, semiquantitative RT-PCR enzyme expression analysis; gene P450c17-II, DNA and amino acid sequence determination and analysis, phylogenetic analysis, semiquantitative RT-PCR enzyme expression analysis

Mu, W.J.; Wen, H.S.; He, F.; Li, J.F.; Liu, M.; Ma, R.Q.; Zhang, Y.Q.; Hu, J.; Qi, B.X. Cloning and expression analysis of the cytochrome P450c17s enzymes during the reproductive cycle in ovoviviparous Korean rockfish (Sebastes schlegeli) (2013), Gene, 512, 444-449.
Organisms: Sebastes schlegelii
Function: physiological function (the enzyme plays a critical role in the production of androgens and estrogens in vertebrates, important role of P450c17-I during shift in steroidogenesis)
Source tissue: gonad; head kidney; kidney; enzyme expression pattern during the reproductive cycle in ovoviviparous Korean rockfish, quantitative real-time PCR enzyme tissue expression analysis, overview
Post-translational modification: glycoprotein (two N-glycosylation sites in P450c17-I, 191NSSY and 282NNTA, and one N-glycosylation site in P450c17-II, 251NSSL)
Cloning: genes P450c17-I and P450c17-II, DNA and amino acid sequence determination and analysis, phylogenetic analysis, and quantitative real-time PCR expression analysis

Hough, D.; Cloete, S.W.; Storbeck, K.; Swart, A.C.; Swart, P. Cortisol production in sheep is influenced by the functional expression of two cytochrome P450 17alpha-hydroxylase/17,20-lyase (CYP17) isoforms (2013), J. Anim. Sci., 91, 1193-1206.
Organisms: Ovis aries
Natural substrates and products: the bifunctional enzyme catalyzes two types of reactions, namely, a 17alpha-hydroxylation reaction and a 17,20-lyase reaction; pregnenolone + [reduced NADPH-hemoprotein reductase] + O2 -> 17alpha-hydroxypregnenolone + [oxidized NADPH-hemoprotein reductase] + H2O; progesterone + [reduced NADPH-hemoprotein reductase] + O2 -> 17alpha-hydroxyprogesterone + [oxidized NADPH-hemoprotein reductase] + H2O
KM: 0.0016 mM for progesterone (isozyme 1, pH 7.4, temperature not specified in the publication); 0.0017 mM for pregnenolone (isozyme 1, pH 7.4, temperature not specified in the publication); 0.0018 mM for progesterone (isozyme 2, pH 7.4, temperature not specified in the publication); 0.0019 mM for pregnenolone (isozyme 2, pH 7.4, temperature not specified in the publication)
Localisation: microsome
Source tissue: adrenal cortex
pH optimum: 7.4 (assay at)
Cloning: DNA and amino acid sequence determination and analysis, CYP17 genotyping, realtime PCR expression analysis

Estrada, D.F.; Laurence, J.S.; Scott, E.E. Substrate-modulated cytochrome P450 17A1 and cytochrome b5 interactions revealed by NMR (2013), J. Biol. Chem., 288, 17008-17018.
Organisms: Homo sapiens
Natural substrates and products: pregnenolone + [reduced NADPH-hemoprotein reductase] + O2 -> 17alpha-hydroxypregnenolone + [oxidized NADPH-hemoprotein reductase] + H2O
Substrates and products: cytochrome P450 17A1 is bifunctional and steroidogenic, it performs both steroid hydroxylation, which is unaffected by cytochrome b5, and an androgen-forming lyase reaction, a 17,20-lyase activity, which occurs via a different catalytic mechanism that is facilitated 10fold by cytochrome b5; pregnenolone + [reduced NADPH-hemoprotein reductase] + O2 -> 17alpha-hydroxypregnenolone + [oxidized NADPH-hemoprotein reductase] + H2O (via the catalytic cycle involving an iron(IV) oxo intermediate)
Activators (+): cytochrome b5 (recombinant human microsomal wild-type protein and mutants E48Q, E49Q, and V50S, enzyme interaction analysis by NMR, overview. Substrate-modulated interactions of cytochrome P450 17A1 and cytochrome b5, by reversible binding, involving enzyme anionic residues Glu48 or Glu49 and corresponding cationic CYP17A1 residues Arg347, Arg358, and Arg449. The CYP17A1/b5 interaction is stronger when the hydroxylase substrate pregnenolone is present in the CYP17A1 active site than when the lyase substrate 17alpha-hydroxypregnenolone is in the active site)
Function: substrate-modulated interactions of cytochrome P450 17A1 and cytochrome b5, by reversible binding, involving enzyme anionic residues Glu48 or Glu49 and corresponding cationic CYP17A1 residues Arg347, Arg358, and Arg449, NMR analysis, overview. The CYP17A1/b5 interaction is stronger when the hydroxylase substrate pregnenolone is present in the CYP17A1 active site than when the lyase substrate 17alpha-hydroxypregnenolone is in the active site; physiological function (CYP17A1 plays an essential role in the production of steroid androgens by mediating two subsequent steps in the steroidogenic pathway)
Variants: R347H (site-directed mutagenesis, the mutant shows no cytochrome b5-CYP17A1 complex formation); R358Q (site-directed mutagenesis, the mutant shows altered cytochrome b5-CYP17A1 complex formation, CYP17A1 R358Q mutant may interact with cytochrome b5 but clearly not in a way that corresponds to wild-type CYP17A1 binding of cytochrome b5); R449L (site-directed mutagenesis, the mutant shows no cytochrome b5-CYP17A1 complex formation)
Cloning: expression of wild-type and mutant C-terminally Bis-tagged enzymes lacking the N-terminal transmembrane helix in Escherichia coli strain JM109

Tee, M.K.; Miller, W.L. Phosphorylation of human cytochrome P450c17 by p38alpha selectively increases 17,20 lyase activity and androgen biosynthesis (2013), J. Biol. Chem., 288, 23903-23913.
Organisms: Homo sapiens
Inhibitors (-): pyridinyl imidazole drugs SB202190 and SB203580 inhibit 17,20 lyase but not 17alpha-hydroxylase activity in human adrenocortical HCI-H295A cells
Function: physiological function (cytochrome P450c17 is a steroidogenic enzyme that catalyzes the steroid 17alpha-hydroxylation needed for glucocorticoid synthesis)
Source tissue: adrenal cortex; NCI-H295A cell
Post-translational modification: phosphoprotein (Ser/Thr phosphorylation of P450c17 appears to promote P450 oxidoreductase-P450c17 interaction. The kinase that phosphorylates P450c17 is p38alpha, the p38beta isozyme is inactive)
Variants: S427A (site-directed mutagenesis); S427D (site-directed mutagenesis); S427E (site-directed mutagenesis); T341A (site-directed mutagenesis); T341A/S427A (site-directed mutagenesis); T341D (site-directed mutagenesis); T341E (site-directed mutagenesis)
Cloning: expression of His-tagged wild-type and mutant enzymes in Escherichia coli strain JM109, co-expression of P450c17 and p38 in COS-1 cells
Purification: recombinant membrane-embedded His-tagged wild-type and mutant enzymes from Escherichia coli strain JM109 by nickel affinity chromatography

Yoshimoto, F.K.; Desilets, M.C.; Auchus, R.J. Synthesis of halogenated pregnanes, mechanistic probes of steroid hydroxylases CYP17A1 and CYP21A2 (2012), J. Steroid Biochem. Mol. Biol., 128, 38-50.
Organisms: Homo sapiens
Natural substrates and products: pregnenolone + [reduced NADPH-hemoprotein reductase] + O2 -> 17alpha-hydroxypregnenolone + [oxidized NADPH-hemoprotein reductase] + H2O; progesterone + [reduced NADPH-hemoprotein reductase] + O2 -> 17alpha-hydroxyprogesterone + 16alpha-hydroxyprogesterone + [oxidized NADPH-hemoprotein reductase] + H2O (product: product ratio is 3:1)
Substrates and products: 21-trifluorosteroids mht by a substrates for CYP17A1, substrate specificity analysis of CP17A1 with diverse halogenated steroid substrates, e.g. introducing one or more halogen atom to the 17- and 21-positions of progesterone and pregnenolone, 21,21,21-tribromoprogesterone and 21,21,21-trichloroprogesterone, overview. No activity of the recombinant enzyme with 17-fluoroprogesterone and 17-fluoropregnenolone
Inhibitors (-): abiraterone acetate; ketoconazole
Function: malfunction (deficiency of CYP17A1 causes hypertension); physiological function (human steroidogenic cytochrome P450 CYP17A1 is required for the biosynthesis of androgens, glucocorticoids, and mineralocorticoids)
Localisation: microsome
pH optimum: 7.4 (assay at)
Temperature optimum: 37 °C (assay at)
Cloning: recombinant expression in yeast microsomes

Szabo, N.; Ajdukovic, J.J.; Djurendic, E.A.; Sakac, M.N.; Ignath, I.; Gardi, J.; Mahmoud, G.; Klisuric, O.R.; Jovanovic-Santa, S.; Penov Gasi, K.M.; Szecsi, M. Determination of 17alpha-hydroxylase-C17,20-lyase (P45017alpha) enzyme activities and their inhibition by selected steroidal picolyl and picolinylidene compounds (2015), Acta Biol. Hung., 66, 41-51.
Organisms: Rattus norvegicus
Natural substrates and products: pregnenolone + [reduced NADPH-hemoprotein reductase] + O2 -> 17alpha-hydroxypregnenolone + [oxidized NADPH-hemoprotein reductase] + H2O; progesterone + [reduced NADPH-hemoprotein reductase] + O2 -> 17alpha-hydroxyprogesterone + [oxidized NADPH-hemoprotein reductase] + H2O
Inhibitors (-): 17(E)-picolinyliden-androst-4-en-3-one (complete inhibition at 0.05 mM); 17(E)-picolinyliden-androst-4-en-3beta-ol (52% inhibition at 0.05 mM); 17(E)-picolinyliden-androst-5-en-3beta-ol (55% inhibition at 0.05 mM); 17alpha-picolyl-androst-4-en-3beta,17beta-diol (10% inhibition at 0.05 mM); 17alpha-picolyl-androst-5-en-3beta,17beta-diol (5% inhibition at 0.05 mM); 17beta-hydroxy-17alpha-picolyl-androst-4-en-3-one (13% inhibition at 0.05 mM); abiraterone
IC50: 0.0059 mM for 17(E)-picolinyliden-androst-4-en-3-one (at pH 7.3 and 37°C); 0.038 mM for 17(E)-picolinyliden-androst-5-en-3beta-ol (at pH 7.3 and 37°C); 0.048 mM for 17(E)-picolinyliden-androst-4-en-3beta-ol (at pH 7.3 and 37°C)
Source tissue: testis

Cui, Y.L.; Xue, Q.; Zheng, Q.C.; Zhang, J.L.; Kong, C.P.; Fan, J.R.; Zhang, H.X. Structural features and dynamic investigations of the membrane-bound cytochrome P450 17A1 (2015), Biochim. Biophys. Acta, 1848, 2013-2021.
Organisms: Homo sapiens
Natural substrates and products: a C21-steroid + [reduced NADPH-hemoprotein reductase] + O2 -> a 17alpha-hydroxy-C21-steroid + [oxidized NADPH-hemoprotein reductase] + H2O
Inhibitors (-): abiraterone
Localisation: membrane

Estrada, D.F.; Skinner, A.L.; Laurence, J.S.; Scott, E.E. Human cytochrome P450 17A1 conformational selection: modulation by ligand and cytochrome b5 (2014), J. Biol. Chem., 289, 14310-14320.
Organisms: Homo sapiens
Natural substrates and products: a C21-steroid + [reduced NADPH-hemoprotein reductase] + O2 -> a 17alpha-hydroxy-C21-steroid + [oxidized NADPH-hemoprotein reductase] + H2O; pregnenolone + [reduced NADPH-hemoprotein reductase] + O2 -> 17alpha-hydroxypregnenolone + [oxidized NADPH-hemoprotein reductase] + H2O; progesterone + [reduced NADPH-hemoprotein reductase] + O2 -> 17alpha-hydroxyprogesterone + [oxidized NADPH-hemoprotein reductase] + H2O
Inhibitors (-): abiraterone
Function: metabolism (the bifunctional enzyme is responsible for pregnenolone C17 hydroxylation, followed by a 17,20-lyase reaction to produce dehydroepiandrosterone, the key intermediate in human synthesis of androgen and estrogen sex steroids)
Cloning: expressed in Escherichia coli JM109 cells
Purification: metal affinity and ion exchange chromatography

Petrunak, E.M.; DeVore, N.M.; Porubsky, P.R.; Scott, E.E. Structures of human steroidogenic cytochrome P450 17A1 with substrates (2014), J. Biol. Chem., 289, 32952-32964.
Organisms: Homo sapiens
Natural substrates and products: a C21-steroid + [reduced NADPH-hemoprotein reductase] + O2 -> a 17alpha-hydroxy-C21-steroid + [oxidized NADPH-hemoprotein reductase] + H2O; a minor conformation may yield the minor 16alpha-hydroxyprogesterone metabolite from progesterone; pregnenolone + [reduced NADPH-hemoprotein reductase] + O2 -> 17alpha-hydroxypregnenolone + [oxidized NADPH-hemoprotein reductase] + H2O; progesterone + [reduced NADPH-hemoprotein reductase] + O2 -> 17alpha-hydroxyprogesterone + [oxidized NADPH-hemoprotein reductase] + H2O
Cofactors: heme
Inhibitors (-): abiraterone; TOK-001
KM: 0.00038 mM for pregnenolone (mutant enzyme A105L, at pH 7.4 and 37°C); 0.00093 mM for pregnenolone (wild type enzyme, at pH 7.4 and 37°C); 0.00196 mM for progesterone (mutant enzyme A105L, at pH 7.4 and 37°C); 0.0105 mM for progesterone (wild type enzyme, at pH 7.4 and 37°C)
kcat: 0.0065 s-1 for pregnenolone (wild type enzyme, at pH 7.4 and 37°C); 0.0065 s-1 for pregnenolone (mutant enzyme A105L, at pH 7.4 and 37°C); 0.017 s-1 for progesterone (wild type enzyme, at pH 7.4 and 37°C); 0.019 s-1 for progesterone (mutant enzyme A105L, at pH 7.4 and 37°C)
Variants: A105L (the effect of the A105L mutation is to increase progesterone affinity at least 2fold but the mutant has little effect on the already lower affinity for either progesterone hydroxylation product)
Crystal structure: mutant enzyme A105L in complex with progesterone, pregnenolone, 17alpha-hydroxypregnenolone, or abiraterone is crystallized by the hanging drop vapor diffusion method using 100 mM Tris-HCl, pH 8.5, 25% (w/v) PEG 4000, 150 mM magnesium chloride hexahydrate, and 4-6% (v/v) glycerol. Mutant enzyme A105L in complex with 17alpha-hydroxyprogesterone is crystallized by the hanging drop vapor diffusion method using 175 mM Tris-HCl, pH 8.5, 30% (w/v) PEG 3350, 250 mM lithium sulfate, and 3% (v/v) glycerol
Cloning: expressed in Escherichia coli JM109 cells
Purification: nickel-nitrilotriacetic acid-agarose resin column chromatography, carboxymethyl-Sepharose column chromatography, and Superdex 200 gel filtration

Peng, H.M.; Liu, J.; Forsberg, S.E.; Tran, H.T.; Anderson, S.M.; Auchus, R.J. Catalytically relevant electrostatic interactions of cytochrome P450c17 (CYP17A1) and cytochrome b5 (2014), J. Biol. Chem., 289, 33838-33849.
Organisms: Homo sapiens
Natural substrates and products: the enzyme also shows 17,20-lyase activity which is stimulated by cytochrome b5; pregnenolone + [reduced NADPH-hemoprotein reductase] + O2 -> 17alpha-hydroxypregnenolone + [oxidized NADPH-hemoprotein reductase] + H2O; progesterone + [reduced NADPH-hemoprotein reductase] + O2 -> 17alpha-hydroxyprogesterone + [oxidized NADPH-hemoprotein reductase] + H2O
Variants: R347K (the mutant exhibits similar 17-hydroxylase and b5-stimulated 17,20-lyase activity as the wild type enzyme); R358K (the mutant exhibits similar 17-hydroxylase and b5-stimulated 17,20-lyase activity as the wild type enzyme)
Cloning: expressed in Escherichia coli JM109 cells
Purification: nickel-nitrilotriacetic acid affinity resin column chromatography, His Select resin column chromatography, and Sartorius Vivapure-S spin column chromatography

Pallan, P.S.; Nagy, L.D.; Lei, L.; Gonzalez, E.; Kramlinger, V.M.; Azumaya, C.M.; Wawrzak, Z.; Waterman, M.R.; Guengerich, F.P.; Egli, M. Structural and kinetic basis of steroid 17?,20-lyase activity in teleost fish cytochrome P450 17A1 and its absence in cytochrome P450 17A2 (2015), J. Biol. Chem., 290, 3248-3268.
Organisms: Danio rerio
Substrates and products: isoform P450 17A1 also exhibits 17alpha,20-lyase activity; pregnenolone + [reduced NADPH-hemoprotein reductase] + O2 -> 17alpha-hydroxypregnenolone + [oxidized NADPH-hemoprotein reductase] + H2O; progesterone + [reduced NADPH-hemoprotein reductase] + O2 -> 17alpha-hydroxyprogesterone + [oxidized NADPH-hemoprotein reductase] + H2O; progesterone + [reduced NADPH-hemoprotein reductase] + O2 -> 17alpha-hydroxyprogesterone + [oxidized NADPH-hemoprotein reductase] + H2O (isoform P450 17A1 has 3fold higher catalytic efficiency in the 17alpha-hydroxylation of progesterone than pregnenolone)
Inhibitors (-): abiraterone; orteronel
IC50: 0.00000035 mM for orteronel (isoform P450 17A1, with pregnenolone as substrate, at pH 7.4b and 37°C); 0.0000011 mM for orteronel (isoform P450 17A2, with progesterone as substrate, at pH 7.4b and 37°C); 0.000015 mM for orteronel (isoform P450 17A1, with progesterone as substrate, at pH 7.4b and 37°C); 0.00079 mM for orteronel (isoform P450 17A2, with pregnenolone as substrate, at pH 7.4b and 37°C)
KM: 0.0017 mM for progesterone (isoform P450 17A1, at pH 7.4 and 37°C); 0.002 mM for pregnenolone (isoform P450 17A1, at pH 7.4 and 37°C); 0.0093 mM for pregnenolone (isoform P450 17A2, at pH 7.4 and 37°C); 0.03 mM for progesterone (isoform P450 17A2, at pH 7.4 and 37°C)
kcat: 0.03 s-1 for pregnenolone (isoform P450 17A1, at pH 7.4 and 37°C); 0.1 s-1 for progesterone (isoform P450 17A1, at pH 7.4 and 37°C); 0.85 s-1 for pregnenolone (isoform P450 17A2, at pH 7.4 and 37°C); 1.6 s-1 for progesterone (isoform P450 17A2, at pH 7.4 and 37°C)
kcat/KM: 16.7 mM-1 s-1 for pregnenolone (isoform P450 17A1, at pH 7.4 and 37°C); 53.3 mM-1 s-1 for progesterone (isoform P450 17A2, at pH 7.4 and 37°C); 56.7 mM-1 s-1 for progesterone (isoform P450 17A1, at pH 7.4 and 37°C); 91.7 mM-1 s-1 for pregnenolone (isoform P450 17A2, at pH 7.4 and 37°C)
Subunits: x * 51500, isoform P450 17A1, calculated from amino acid sequence; x * 54000, isoform P450 17A2, calculated from amino acid sequence
Molecular weight: 51500 Da (x * 51500, isoform P450 17A1, calculated from amino acid sequence); 54000 Da (x * 54000, isoform P450 17A2, calculated from amino acid sequence)
Crystal structure: isoform P450 17A1 in complex with either abiraterone or progesterone, sitting drop vapor diffusion method, using 100 mM sodium HEPES buffer (pH 7.5), 50 mM MgCl2, and 20-30% (w/v) polyethylene glycol monomethyl ether 3550; isoform P450 17A2 in complex with either abiraterone or progesterone, sitting drop vapor diffusion method, using 100 mM sodium HEPES buffer (pH 7.5), 50 mM MgCl2, and 20-30% (w/v) polyethylene glycol monomethyl ether 3550
Cloning: expressed in Escherichia coli BL21-Gold (DE3) cells
Purification: Ni-NTA column chromatography, DEAE column chromatography, and SP-Sepharose column chromatography

Oskarsson, A.; Spatafora, C.; Tringali, C.; Andersson, A.O. Inhibition of CYP17A1 activity by resveratrol, piceatannol, and synthetic resveratrol analogs (2014), Prostate, 74, 839-851.
Organisms: Homo sapiens
Natural substrates and products: pregnenolone + [reduced NADPH-hemoprotein reductase] + O2 -> 17alpha-hydroxypregnenolone + [oxidized NADPH-hemoprotein reductase] + H2O; progesterone + [reduced NADPH-hemoprotein reductase] + O2 -> 17alpha-hydroxyprogesterone + [oxidized NADPH-hemoprotein reductase] + H2O
Inhibitors (-): 3,5,4'-triacetylresveratrol; 3,5,4'-trimethylresveratrol (inhibition by is more selective on the 17,20-lyase activity than hydroxylase activity of CYP17A1); 3,5-diacetylresveratrol; not inhibited by piceatannol; resveratrol (i.e. trans-3,5,4'-trihydroxystilbene)
Source tissue: NCI-H295R cell

Al-Masoudi, N.A.; Mahdi, K.M.; Abdul-Rida, N.A.; Saeed, B.A.; Engel, M. A new pregnenolone analogues as privileged scaffolds in inhibition of CYP17 hydroxylase enzyme. Synthesis and in silico molecular docking study (2015), Steroids, 100, 52-59.
Organisms: Homo sapiens
Natural substrates and products: pregnenolone + [reduced NADPH-hemoprotein reductase] + O2 -> 17alpha-hydroxypregnenolone + [oxidized NADPH-hemoprotein reductase] + H2O; progesterone + [reduced NADPH-hemoprotein reductase] + O2 -> 17alpha-hydroxyprogesterone + [oxidized NADPH-hemoprotein reductase] + H2O
Inhibitors (-): (2Z)-3-[3-hydroxy-4-[([[(3alpha)-3-methyl-20-oxopregn-5-en-3-yl]oxy]carbonyl)oxy]phenyl]prop-2-enoic acid (41.34% inhibition at 0.01 mM); (2Z)-3-[4-methoxy-3-[([[(3alpha)-3-methyl-20-oxopregn-5-en-3-yl]oxy]carbonyl)oxy]phenyl]prop-2-enoic acid (43.27% inhibition at 0.01 mM); (2Z)-3-[4-[([[(3alpha)-3-methyl-20-oxopregn-5-en-3-yl]oxy]carbonyl)oxy]phenyl]prop-2-enoic acid (45.5% inhibition at 0.01 mM); 17-((1-(2-(trifluoromethyl)-1H-benzimidazol-5-yl)imino)ethyl)-5-androsten-3beta-ol (78.61% inhibition at 0.01 mM); 17-((1-(6-methoxybenzothiazol-2-yl)imino)ethyl)-5-androsten-3beta-ol (81.99% inhibition at 0.01 mM); 17-(1-(n-hexylamino)-1-hydroxyethyl)-5-androsten-3beta-ol (62.52% inhibition at 0.01 mM); 2-((1-(5-androsten-3beta-ol-17-yl)ethylidene)amino)benzamide (39.38% inhibition at 0.01 mM); 3,5-dihydroxy-4-[([[(3alpha)-3-methyl-20-oxopregn-5-en-3-yl]oxy]carbonyl)oxy]benzoic acid (83.21% inhibition at 0.01 mM); 4-((1-(5-androsten-3beta-ol-17-yl)ethylidene)amino)-3-methoxybenzoic acid (43.34% inhibition at 0.01 mM); 4-((1-(5-androsten-3beta-ol-17-yl)ethylidene)amino)-N-(4-methylpyrimidin-2-yl)benzenesulfonamide (56.23% inhibition at 0.01 mM); 4-((1-(5-androsten-3beta-ol-17-yl)ethylidene)amino)-N-(isoxazol-3-yl)benzenesulfonamide (81.78% inhibition at 0.01 mM); 4-((1-(5-androsten-3beta-ol-17-yl)ethylidene)amino)-N-(pyrimidin-2-yl)benzenesulfonamide (16.27% inhibition at 0.01 mM); 4-((1-(5-androsten-3beta-ol-17-yl)ethylidene)amino)benzenesulfonamide (57.1% inhibition at 0.01 mM; 78.84% inhibition at 0.01 mM); 4-((1-(5-androsten-3beta-ol-17-yl)ethylidene)amino)benzenesulfonic acid (8.37% inhibition at 0.01 mM); 4-((1-(5-androsten-3beta-ol-17-yl)ethylidene)amino)benzoic acid (49.21% inhibition at 0.01 mM); abiraterone (85.38% inhibition at 0.01 mM); N-(4,6-dimethylpyrimidin-2-yl)-4-((1-(5-androsten-3beta-ol-17-yl)ethylidene)amino)benzene sulfonamide (48.37% inhibition at 0.01 mM); N-(4-((1-(5-androsten-3beta-ol-17-yl)ethylidene)amino)phenyl)acetamide (40.02% inhibition at 0.01 mM); sulfamerazine (53.44% inhibition at 0.01 mM); sulfamethazine (49.34% inhibition at 0.01 mM); sulfamethoxazole (55.23% inhibition at 0.01 mM); TOK-001 (also named galeterone); VN/85-1
IC50: 0.000072 mM for abiraterone (at pH 7.4 and 37°C); 0.00129 mM for 3,5-dihydroxy-4-[([[(3alpha)-3-methyl-20-oxopregn-5-en-3-yl]oxy]carbonyl)oxy]benzoic acid (at pH 7.4 and 37°C); 0.00211 mM for 4-((1-(5-androsten-3beta-ol-17-yl)ethylidene)amino)-N-(isoxazol-3-yl)benzenesulfonamide (at pH 7.4 and 37°C); 0.00238 mM for 17-((1-(6-methoxybenzothiazol-2-yl)imino)ethyl)-5-androsten-3beta-ol (at pH 7.4 and 37°C); 0.00311 mM for 4-((1-(5-androsten-3beta-ol-17-yl)ethylidene)amino)benzenesulfonamide (at pH 7.4 and 37°C); 0.00329 mM for 17-((1-(2-(trifluoromethyl)-1H-benzimidazol-5-yl)imino)ethyl)-5-androsten-3beta-ol (at pH 7.4 and 37°C); 0.01859 mM for 17-(1-(n-hexylamino)-1-hydroxyethyl)-5-androsten-3beta-ol (at pH 7.4 and 37°C); 0.0198 mM for 4-((1-(5-androsten-3beta-ol-17-yl)ethylidene)amino)benzenesulfonamide (at pH 7.4 and 37°C); 0.0222 mM for (2Z)-3-[3-hydroxy-4-[([[(3alpha)-3-methyl-20-oxopregn-5-en-3-yl]oxy]carbonyl)oxy]phenyl]prop-2-enoic acid (at pH 7.4 and 37°C); 0.0247 mM for (2Z)-3-[4-[([[(3alpha)-3-methyl-20-oxopregn-5-en-3-yl]oxy]carbonyl)oxy]phenyl]prop-2-enoic acid (at pH 7.4 and 37°C); 0.0268 mM for N-(4,6-dimethylpyrimidin-2-yl)-4-((1-(5-androsten-3beta-ol-17-yl)ethylidene)amino)benzene sulfonamide (at pH 7.4 and 37°C); 0.0342 mM for sulfamerazine (at pH 7.4 and 37°C)
Cloning: expressed in Escherichia coli

Enzyme: EC 1.14.14.19: steroid 17alpha-monooxygenase.
Chen 2011, Protein: gene CYP17
Chen 2011, Names used: 17alpha-hydroxylase; CYP17; cytochrome P450 17; cytochrome P450c17alpha
Khatri 2014, Protein: CYP17A1 (P05093)
Khatri 2014, Names used: CYP17A1
Sushko 2012, Protein: CYP17A1 (P05093)
Sushko 2012, Names used: 17alphahydroxylase; CYP17
Yoshimoto 2012a, Protein: CYP17A1 (P05093)
Yoshimoto 2012a, Names used: 17-hydroxylase/17,20-lyase; CYP17A1; P450c17
Schonemann 2012, Names used: P450c17; steroid 17alpha-hydroxylase
Jin 2012, Protein: B3VLB1, B6UPD2 (B3VLB1: P450c17-I; male fish from an aquatic farm in Yantai City, Shandong, China, gene P450c17-I; B6UPD2: P450c17-II; male fish from an aquatic farm in Yantai City, Shandong, China, gene P450c17-II)
Jin 2012, Names used: P450c17
Mu 2013, Protein: from Shandong coastal area, genes P450c17-I and P450c17-II
Mu 2013, Names used: 17alpha-hydroxylase; cytochrome P450c17
Hough 2013, Protein: CYP17A1 (Q29497) (GenBank accession numbers L40335 and AF251388 encodíng isozymes 1 and 2; two isozymes of cytochrome P450 17alpha-hydroxylase/17,20-lyase, that differ in two nucleotides, resulting in variants Ser210Gly and Tyr464Asn)
Hough 2013, Names used: CYP17; cytochrome P450 17alpha-hydroxylase/17,20-lyase
Estrada 2013, Protein: CYP17A1 (P05093)
Estrada 2013, Names used: CYP17A1; cytochrome P450 17A1
Tee 2013, Protein: CYP17A1 (P05093) (gene CYP17A1)
Tee 2013, Names used: cytochrome P450c17
Yoshimoto 2012b, Protein: CYP17A1 (P05093)
Yoshimoto 2012b, Names used: 17alpha-hydroxylase/17,20-lyase; CYP17A1; P450c17
Szabo 2015, Names used: 17alpha-hydroxylase-C17,20-lyase; P45017alpha
Cui 2015, Protein: CYP17A1 (P05093)
Cui 2015, Names used: CYP17A1; cytochrome P450 17A1; cytochrome P450c17
Estrada 2014, Protein: CYP17A1 (P05093)
Estrada 2014, Names used: CYP17A1; cytochrome P450 17A1
Petrunak 2014, Protein: CYP17A1 (P05093)
Petrunak 2014, Names used: CYP17A1; steroidogenic cytochrome P450 17A1
Peng 2014, Protein: CYP17A1 (P05093)
Peng 2014, Names used: CYP17A1; cytochrome P450c17
Pallan 2015, Protein: cyp17a2 (A7U483), cyp17a1 (B3DH80)
Pallan 2015, Names used: cytochrome P450 17A1; cytochrome P450 17A2
Oskarsson 2014, Protein: CYP17A1 (P05093)
Oskarsson 2014, Names used: CYP17A1; cytochrome P450 17alpha-hydroxylase/17,20-lyase
Al-Masoudi 2015, Names used: 17alpha-hydroxylase-C17,20-lyase; CYP17